A drug

Properties
* Formula: C17H18FN3O3S. HCl
* Exact mass: 399.0820
* Mol weight: 399.87

Efficacy
* Antibacterial, Nucleic acid biosynthesis inhibitor

Targets
* DNA gyrase
* topoisomerase IV

Class
* Antibacterial
* DG01550  Quinolone
* DG01549  Fluoroquinolone

This drug is Rufloxacin hydrochloride.
KEGG drug D08496
Also called: Qari (TN)

Classification
* Anatomical Therapeutic Chemical (ATC) classification > J ANTIINFECTIVES FOR SYSTEMIC USE > J01 ANTIBACTERIALS FOR SYSTEMIC USE > J01M QUINOLONE ANTIBACTERIALS > J01MA Fluoroquinolones > J01MA10 Rufloxacin
* Drug groups > Antibacterial > DG01550  Quinolone > DG01549  Fluoroquinolone > DG00622  Rufloxacin
* Antimicrobials > Antibacterials > Nucleic acid synthesis inhibitor > Fluoroquinolone

Comment
* ATC code: J01MA10
* Chemical structure group: DG00622

Cross-references
* CAS: 106017-08-7
* PubChem: 96025181
* LigandBox: D08496
